OptFlux repository model iWV1314: Drain reactions (Secondary metabolites)
Organism: an organism that the file does not name
8 reactions.

Boundary reactions, cytosol, leaves the system: aflatoxin B1_C17H12O6; aflatoxin G1_C17H14O7; aflatoxin B2; aflatoxin G2_C17H14O7; penicillin G_C16H18N2O4S; alpha-amylase; hydrogen_H2.

Boundary reactions, extracellular, leaves the system: H2O_H2O.